Implication of TAp73 in the p53-independent pathway of Puma induction and Puma-dependent apoptosis in primary cortical neurons
Implication of TAp73 in the p53-independent pathway of Puma induction and Puma-dependent apoptosis in primary cortical neurons. Michael Fricker, et al. J Neurochem. ;114(3):772-783. PMC2956137, F7

Insults that induce apoptosis can be grouped into three major families: NaAsO2 induces Puma in a p53- and ER stress-independent manner that depends on TAp73. It may be possible that Scottin induces some ER stress downstream of TAp73 as well. Although NaAsO2 induces Bim and Noxa, we do not think they contribute to NaAsO2-induced apoptosis as both are elevated equally in both wildtype and Puma knockout neurons, yet Puma knockout is sufficient to completely protect against NaAsO2-induced apoptosis but knockout of either gene does not reduce apoptosis. DNA damage (and likely oxidative stress and okadaic acid) induce Puma in a strictly p53-dependent manner; in the absence of p53, neurons do not induce Puma and do not undergo apoptosis. ER stress-induced apoptosis is not p53-dependent. However, unlike NaAsO2, ER stress does not induce p73 though, like NaAsO2, it is Bim-independent.

Text mining of the figure suggests these Homo sapiens genes: TP53, TP63, TP73, MAPK8, MAPK9, MAPK10, PMAIP1, BCL2L11, BBC3, SHISA5, BAX
